gramicidin C (cpd22675) in ModelSEED biochemistry

formula C97H139N19O18, charge 0, mass 1857.0; SMILES CC(C)C[C@@H](NC(=O)[C@H](C)NC(=O)CNC(=O)[C@@H](NC=O)C(C)C)C(=O)N[C@@H](C)C(=O)N[C@@H](C(=O)N[C@H](C(=O)N[C@@H](C(=O)N[C@@H](Cc1c[nH]c2ccccc12)C(=O)N[C@H](CC(C)C)C(=O)N[C@@H](Cc1ccc(O)cc1)C(=O)N[C@H](CC(C)C)C(=O)N[C@@H](Cc1c[nH]c2ccccc12)C(=O)N[C@H](CC(C)C)C(=O)N[C@@H](Cc1c[nH]c2ccccc12)C(=O)NCCO)C(C)C)C(C)C)C(C)C; InChIKey HABZTEMEEGKJMS-ZVOVLZPRSA-N

MetaCyc CPD-10417

Formed in:
- H2O [inside] + ATP [inside] + gramicidin C [outside] => ADP [inside] + Phosphate [inside] + H+ [inside] + gramicidin C [inside] (rxn18630, EC 3.6.3.23)